Organism: Mycobacterium tuberculosis (strain KZN 1435 / MDR)

Member: Pup--protein ligase, gene pafA (TBMG_01885), UniProt C6DPW7, EC 6.3.1.19
  ATP + [prokaryotic ubiquitin-like protein]-L-glutamate + [protein]-L-lysine = ADP + phosphate + N(6)-([prokaryotic ubiquitin-like protein]-gamma-L-glutamyl)-[protein]-L-lysine.
  Evidence for the pathway: by sequence model

Pathway: protein pupylation (protein modification) in Mycobacterium tuberculosis (strain KZN 1435 / MDR).
